Left side:
- 1-octadecanoyl-2-(4Z,7Z,10Z,13Z,16Z,19Z-docosahexaenoyl)-sn-glycero-3-phosphate [1-stearoyl-2-(4Z,7Z,10Z,13Z,16Z,19Z)-docosahexaenoyl-sn-glycero-3-phosphate(2−)]: CHEBI:77130; formula C43H71O8P, charge -2; SMILES CC/C=C\C/C=C\C/C=C\C/C=C\C/C=C\C/C=C\CCC(=O)O[C@H](COC(=O)CCCCCCCCCCCCCCCCC)COP(=O)([O-])[O-]
- CTP [CTP(4−)]: CHEBI:37563; formula C9H12N3O14P3, charge -4; SMILES Nc1ccn([C@@H]2O[C@H](COP(=O)([O-])OP(=O)([O-])OP(=O)([O-])[O-])[C@@H](O)[C@H]2O)c(=O)n1
- H(+) [hydron]: CHEBI:15378; formula H, charge 1; SMILES [H+]
Right side:
- 1-octadecanoyl-2-(4Z,7Z,10Z,13Z,16Z,19Z-docosahexaenoyl)-sn-glycero-3-cytidine-5'-diphosphate [CDP-1-stearoyl-2-(4Z,7Z,10Z,13Z,16Z,19Z)-docosahexaenoyl-sn-glycerol(2−)]: CHEBI:85354; formula C52H83N3O15P2, charge -2; SMILES CC/C=C\C/C=C\C/C=C\C/C=C\C/C=C\C/C=C\CCC(=O)O[C@H](COC(=O)CCCCCCCCCCCCCCCCC)COP(=O)([O-])OP(=O)([O-])OC[C@H]1O[C@@H](n2ccc(N)nc2=O)[C@H](O)[C@@H]1O
- diphosphate [diphosphate(3−)]: CHEBI:33019; formula HO7P2, charge -3; SMILES O=P([O-])([O-])OP(=O)([O-])O
Reaction SMILES (left to right): CC/C=C\C/C=C\C/C=C\C/C=C\C/C=C\C/C=C\CCC(=O)O[C@H](COC(=O)CCCCCCCCCCCCCCCCC)COP(=O)([O-])[O-].NC1=NC(=O)N([C@@H]2O[C@H](COP(=O)([O-])OP(=O)([O-])OP(=O)([O-])[O-])[C@@H](O)[C@H]2O)C=C1.[H+]>>CC/C=C\C/C=C\C/C=C\C/C=C\C/C=C\C/C=C\CCC(=O)O[C@H](COC(=O)CCCCCCCCCCCCCCCCC)COP(=O)([O-])OP(=O)([O-])OC[C@H]1O[C@@H](N2C=CC(N)=NC2=O)[C@H](O)[C@@H]1O.O=P([O-])([O-])OP(=O)([O-])O
Status: approved, chemically balanced.

Enzymes curated in Swiss-Prot (7 proteins, 4 organisms):
- Homo sapiens (Human): CDS2, Phosphatidate cytidylyltransferase 2 (O95674; physiological direction left-to-right; experimental; PMID:25375833); CDS1, Phosphatidate cytidylyltransferase 1 (Q92903; physiological direction left-to-right; experimental; PMID:25375833)
- Bos taurus (Bovine): CDS2, Phosphatidate cytidylyltransferase 2 (A0JNC1; physiological direction left-to-right; by similarity)
- Mus musculus (Mouse): Cds1, Phosphatidate cytidylyltransferase 1 (P98191; physiological direction left-to-right; by similarity); Cds2, Phosphatidate cytidylyltransferase 2 (Q99L43; physiological direction left-to-right; by similarity)
- Rattus norvegicus (Rat): Cds1, Phosphatidate cytidylyltransferase 1 (O35052; physiological direction left-to-right; by similarity); Cds2, Phosphatidate cytidylyltransferase 2 (Q91XU8; physiological direction left-to-right; by similarity)

Literature: PMID:25375833

These participants make up RHEA:45668: 1-octadecanoyl-2-(4Z,7Z,10Z,13Z,16Z,19Z-docosahexaenoyl)-sn-glycero-3-phosphate + CTP + H(+) = 1-octadecanoyl-2-(4Z,7Z,10Z,13Z,16Z,19Z-docosahexaenoyl)-sn-glycero-3-cytidine-5'-diphosphate + diphosphate
Gene Ontology function: GO:0004605 phosphatidate cytidylyltransferase activity
Specific form of: a 1,2-diacyl-sn-glycero-3-phosphate + CTP + H(+) = a CDP-1,2-diacyl-sn-glycerol + diphosphate (RHEA:16229)
